Pathway figure: Molecular mechanism governing cell quiescence and torpidity in contrast with cell proliferation and euthermia
Paper: Unraveling the Big Sleep: Molecular Aspects of Stem Cell Dormancy and Hibernation. Itamar B. Dias, et al. Front Physiol. 2021;12:624950. PMC8047423, FIGURE 2
Automatic matches of the figure's words to Homo sapiens gene names (unchecked): PTEN, TSC1, PDK4, PDK2, MTOR, PML, TF, MEIS1, ATG7

Caption: Molecular mechanism governing cell quiescence and torpidity in contrast with cell proliferation and euthermia. Quiescent and torpid cells feature a metabolic shift from glucose fueled OXPHOS to FAO. Low nutrient supply leads to depletion of ATP which is detected by LKB1 that in turn activates AMPK, eliciting a downstream cascade including the activation of TSC1/2 that suppresses PI3K/Akt pathway and downstream ATP-expensive processes. AMPK further shuts down gene expression via activation of HDACs which tightly pack histone-DNA complexes into heterochromatin. Also, AMPK promotes autophagy by activating ULK1/ATG7, lipolysis and fatty acid oxidation via activation of OXPHOS regulator FOXOs proteins and PGC-1α. In addition, PGC-1α, a transcriptional coregulator of PPAR target genes, promotes the upregulation of PPARδ. The PML-PPARδ-FAO further promotes β-oxidation of lipids and the metabolic shift toward FAO. HIF-1α promotes FAO via upregulation of PDK4 and inhibition of the first step in the TCA cycle, and promotes resistance to hypoxia stress and ROS damage. HIF-1α can be activated by its upstream regulator the Meis1 protein, which is activated by the elevation of intracellular ROS, and by low levels of O2. Dotted lines represent a restricted generation of molecules pointed at. Solid lines represent activated pathways. T lines indicate the suppression of the pathway. AMPK, AMP-activated protein kinase; ATG7, autophagy related 7; FOXOs, forkhead proteins; HDACs, histone deacetylases; HIF-1α, hypoxia-inducible factor 1α; HIF-2α, hypoxia-inducible factor 2α; LKB1, liver kinase B1; OXPHOS, oxidative phosphorylation; PDK4, pyruvate dehydrogenase kinases 4; PGC-1a, peroxisome proliferator-activated receptor-coactivator 1α; PML, promyelocyte leukemia protein; PML, promyelocyte leukemia protein; PPARs, peroxisome proliferator-activated receptors; PTEN, phosphatase and tensin homolog; TCA, tricarboxylic acid cycle; TF, transcription factors; TSC1/2, tuberous sclerosis proteins 1 and 2.
